Proposed model of ADI-induced cell death
ADI, autophagy and apoptosis: Metabolic stress as a therapeutic option for prostate cancer. Randie H. Kim, et al. Autophagy. ;5(4):567-568. PMC4294541, F1

Proposed model of ADI-induced cell death. Arginine is synthesized in a two-step process catalyzed by the rate-limiting enzyme argininosuccinate synthetase (ASS) and argininosuccinate lyase (ASL). Arginine deiminase (ADI) hydrolyzes arginine back into its citrulline precursor (solid arrow). In prostate tumors that lack ASS, citrulline cannot re-enter the arginine synthesis pathway (dashed arrow), resulting in the depletion of intracellular arginine and the accumulation of citrulline upon ADI treatment. ADI treatment leads to a rapid induction of autophagy (4 hours) as a protective response to delay apoptosis at 4 days. Prolonged autophagy, however, may also contribute to caspase-independent cell death (dotted arrow). Cell death can be enhanced using chloroquine (CQ), an autophagic inhibitor, or docetaxel (DT), a caspase-dependent apoptotic inducer.
